Pathway figure: Representative inflammatory, metabolic, and oxidative stress signaling cascades implicated in recurrent pregnancy loss (RPL)
Paper: Multi-omics insights into immune tolerance at the maternal–fetal interface in recurrent pregnancy loss: mechanisms, integration challenges, and translational perspectives. Mengqiu Shao, et al. Front Immunol. 2026 Apr 29;17(NA). PMC13167537, F3
Possible Homo sapiens genes, matched automatically to the figure's text: UNK, FADD, XBP1, BAX

Caption: Representative inflammatory, metabolic, and oxidative stress signaling cascades implicated in recurrent pregnancy loss (RPL). This schematic summarizes several interconnected signaling modules frequently discussed in the context of RPL. The inflammatory axis includes interleukin-17 (IL-17)-associated activation of the TAK1–IKK–NF-κB pathway and downstream induction of interleukin-6 (IL-6), tumor necrosis factor-α (TNF-α), and interleukin-1β (IL-1β), which may contribute to trophoblast stress and apoptosis. The metabolic axis highlights ceramide accumulation and uterine natural killer (uNK) cell activation with interferon-γ (IFN-γ) production and T helper 1 (Th1)-skewed immune signaling. The oxidative stress axis depicts homocysteine-associated reactive oxygen species (ROS) accumulation, activation of MAPK and IRE1α–XBP1 pathways, and mitochondrial apoptotic signaling. This figure summarizes putative signaling interactions derived primarily from preclinical and mechanistic studies and is intended to illustrate pathway convergence rather than definitive causal hierarchy. uNK, uterine natural killer cell; IFN-γ, interferon gamma; Th1, T helper 1 cell; IL-17, interleukin-17; NF-κB, nuclear factor κ-light-chain-enhancer of activated B cells; TAK1, transforming growth factor-β–activated kinase 1; IKK, IκB kinase; IL-6, interleukin-6; TNF-α, tumor necrosis factor alpha; IL-1β, interleukin-1 beta; FADD, Fas-associated protein with death domain; ROS, reactive oxygen species; MAPK, mitogen-activated protein kinase; IRE1α, inositol-requiring enzyme 1 alpha; XBP1, X-box-binding protein 1; Bax, Bcl-2–associated X protein; Bcl-2, B-cell lymphoma 2
